L-threonine degradation via propanoate pathway in Staphylococcus aureus (strain USA300)

Class: Amino-acid degradation

Sub-pathway: propanoate from L-threonine
Step 1 of 4: L-threonine dehydratase catabolic TdcB, gene tdcB (SAUSA300_1330), UniProt Q2FH01, EC 4.3.1.19
  L-threonine = 2-oxobutanoate + NH4(+) [RHEA:22108]
  Cofactors: pyridoxal 5'-phosphate
  Regulation: Each protein molecule can bind up to four molecules of AMP, which act as an allosteric activator to the enzyme.
  Function: Catalyzes the anaerobic formation of alpha-ketobutyrate and ammonia from threonine in a two-step reaction. The first step involved a dehydration of threonine and a production of enamine intermediates (aminocrotonate), which tautomerizes to its imine form (iminobutyrate). Both intermediates are unstable and short-lived. The second step is the nonenzymatic hydrolysis of the enamine/imine intermediates to form 2-ketobutyrate and free ammonia. In the low water environment of the cell, the second step is accelerated by RidA (By similarity).
